DCTN1
Type: protein
Organism: Homo sapiens
Identifier: Q14203
Protein name: Dynactin subunit 1

Curated causal relations that act on it:
1. CLIP1 (CAP-Gly domain-containing linker protein 1) up-regulates the activity of DCTN1 by binding.
  Evidence (PMID 15381688; Homo sapiens): MT-unbound CLIP-170 can adopt a folded conformation through an intramolecular interaction of its terminal domains. Binding to MTs correlates with the unfolding of CLIP-170, which allows the interaction of the COOH-terminal domain with its binding partners, such as dynactin, resulting in their recruitment to the MT tip. The NH2 terminus of p150Glued binds directly to the COOH terminus of CLIP-170 through its second metal-binding motif.
2. PLK1 (Serine/threonine-protein kinase PLK1) up-regulates DCTN1 by phosphorylation at Ser179 (SASAGELsSSEPSTP).
  Evidence (PMID 20679239; Homo sapiens): Plk1-mediated phosphorylation of p150(glued) at ser-179 positively regulates its accumulation at the nuclear envelope during prophase.
3. FBXL5 (F-box/LRR-repeat protein 5) destabilizes DCTN1 by binding.
  Evidence (PMID 17532294; Homo sapiens, HeLa cell): FBXL5 binds to p150(Glued)in vitro and in vivo. FBXL5 and p150(Glued) co-localize primarily in the cytoplasm with peri-nuclear enrichment in HeLa cells. Overexpression of FBXL5 promotes poly-ubiquitination of p150(Glued) and protein turnover of p150(Glued). Our findings provide a potential mechanism by which p150(Glued) protein function is regulated by SCFs.
4. Cullin 1-RBX1-Skp1 (complex: RBX1, SKP1, CUL1) destabilizes DCTN1 by polyubiquitination.
  Evidence (PMID 17532294; Homo sapiens, HeLa cell): FBXL5 binds to p150(Glued)in vitro and in vivo. FBXL5 and p150(Glued) co-localize primarily in the cytoplasm with peri-nuclear enrichment in HeLa cells. Overexpression of FBXL5 promotes poly-ubiquitination of p150(Glued) and protein turnover of p150(Glued). Our findings provide a potential mechanism by which p150(Glued) protein function is regulated by SCFs.